Curated chemical-gene interactions, Comparative Toxicogenomics Database
Organism: Rattus norvegicus

Effects on cell and tissue processes:
- the compound results in decreased apoptotic DNA fragmentation, in Gastric Mucosa, Cells (PMID 12529378)

Compound: 5,5-dimethyl-1-pyrroline-1-oxide (MeSH C017245)
